5'-deoxynucleotidase
Rhea reaction RHEA:36167

Enzyme classification: EC 3.1.3.89, 5'-deoxynucleotidase
Equation: a 2'-deoxyribonucleoside 5'-phosphate + H2O = a 2'-deoxyribonucleoside + phosphate
Left side:
- a 2'-deoxyribonucleoside 5'-phosphate [2'-deoxynucleoside 5'-monophosphate(2−)]: CHEBI:65317; formula C5H8O6PR, charge -2; SMILES *[C@H]1C[C@H](O)[C@@H](COP(=O)([O-])[O-])O1
- H2O [water]: CHEBI:15377; formula H2O, charge 0; SMILES O
Right side:
- a 2'-deoxyribonucleoside [2'-deoxyribonucleoside]: CHEBI:18274; formula C5H9O3R, charge 0; SMILES *[C@H]1C[C@H](O)[C@@H](CO)O1
- phosphate [hydrogenphosphate]: CHEBI:43474; formula HO4P, charge -2; SMILES O=P([O-])([O-])O
Reaction SMILES (left to right): *[C@H]1C[C@H](O)[C@@H](COP(=O)([O-])[O-])O1.[H]O[H]>>*[C@H]1C[C@H](O)[C@@H](CO)O1.O=P([O-])([O-])O
Status: approved, chemically balanced.
Gene Ontology function: GO:0002953 5'-deoxynucleotidase activity
Cross-references: EcoCyc RXN0-3741; MetaCyc RXN0-3741; KEGG R10776
Specific form of: a nucleoside 5'-phosphate + H2O = a nucleoside + phosphate (RHEA:22140)
General form of 6 reaction(s):
- dTMP + H2O = thymidine + phosphate (RHEA:11080)
- dUMP + H2O = 2'-deoxyuridine + phosphate (RHEA:29355)
- dCMP + H2O = 2'-deoxycytidine + phosphate (RHEA:29363)
- dAMP + H2O = 2'-deoxyadenosine + phosphate (RHEA:29371)
- dGMP + H2O = 2'-deoxyguanosine + phosphate (RHEA:29379)
- dIMP + H2O = 2'-deoxyinosine + phosphate (RHEA:29383)

Enzymes curated in Swiss-Prot (88 proteins, 80 organisms):
- Escherichia coli (strain K12): yjjG, Pyrimidine 5'-nucleotidase YjjG (P0A8Y1; experimental; PMID:15489502, PMID:17286574); yfbR, 5'-deoxynucleotidase YfbR (P76491; experimental; PMID:15489502, PMID:18353368)
- Homo sapiens (Human): NT5E, 5'-nucleotidase (P21589; experimental; PMID:22997138, PMID:34403084); HDDC2, 5'-deoxynucleotidase HDDC2 (Q7Z4H3; by similarity); NT5C1A, Cytosolic 5'-nucleotidase 1A (Q9BXI3; experimental; PMID:11133996)
- Pyrobaculum aerophilum (strain ATCC 51768 / DSM 7523 / JCM 9630 / CIP 104966 / NBRC 100827 / IM2): surE1, 5'-nucleotidase SurE 1 (Q8ZU79; experimental; PMID:12595266)
- Saccharomyces cerevisiae (strain ATCC 204508 / S288c) (Baker's yeast): YBR242W, 5'-deoxynucleotidase YBR242W (P38331; experimental; PMID:29752939); YGK1, 5'-deoxynucleotidase YGK1 (P53144; experimental; PMID:29752939)
- Bos taurus (Bovine): NT5E, 5'-nucleotidase (Q05927; by similarity); HDDC2, 5'-deoxynucleotidase HDDC2 (Q0P565; by similarity)
- Citrobacter koseri (strain ATCC BAA-895 / CDC 4225-83 / SGSC4696): CKO_00504, 5'-deoxynucleotidase CKO_00504 (A8ADU7; by sequence model)
- Cronobacter sakazakii (strain ATCC BAA-894) (Enterobacter sakazakii): ESA_00928, 5'-deoxynucleotidase ESA_00928 (A7MH33; by sequence model)
- Danio rerio (Zebrafish) (Brachydanio rerio): hddc2, 5'-deoxynucleotidase HDDC2 (Q1LUI2; by similarity)
- Dictyostelium discoideum (Social amoeba): hddc2, 5'-deoxynucleotidase HDDC2 (Q54FK1; by similarity)
- Enterobacter sp. (strain 638): Ent638_2835, 5'-deoxynucleotidase Ent638_2835 (A4WCS0; by sequence model)
- Erwinia tasmaniensis (strain DSM 17950 / CFBP 7177 / CIP 109463 / NCPPB 4357 / Et1/99): ETA_12010, 5'-deoxynucleotidase ETA_12010 (B2VIV0; by sequence model)
- Escherichia coli (strain 55989 / EAEC): yfbR, 5'-deoxynucleotidase YfbR (B7LBE5; by sequence model)
- Escherichia coli (strain ATCC 8739 / DSM 1576 / NBRC 3972 / NCIMB 8545 / WDCM 00012 / Crooks): yfbR, 5'-deoxynucleotidase YfbR (B1IXQ1; by sequence model)
- Escherichia coli (strain K12 / DH10B): yfbR, 5'-deoxynucleotidase YfbR (B1X903; by sequence model)
- Escherichia coli (strain K12 / MC4100 / BW2952): yfbR, 5'-deoxynucleotidase YfbR (C4ZVI4; by sequence model)
- Escherichia coli (strain SE11): yfbR, 5'-deoxynucleotidase YfbR (B6I7L3; by sequence model)
- Escherichia coli (strain SMS-3-5 / SECEC): yfbR, 5'-deoxynucleotidase YfbR (B1LLP5; by sequence model)
- Escherichia coli (strain UTI89 / UPEC): yfbR, 5'-deoxynucleotidase YfbR (Q1R9C4; by sequence model)
- Escherichia coli O127:H6 (strain E2348/69 / EPEC): yfbR, 5'-deoxynucleotidase YfbR (B7UFU9; by sequence model)
- Escherichia coli O139:H28 (strain E24377A / ETEC): yfbR, 5'-deoxynucleotidase YfbR (A7ZPA5; by sequence model)
- Escherichia coli O157:H7: yjjG, Pyrimidine 5'-nucleotidase YjjG (P0A8Y2; by similarity); yfbR, 5'-deoxynucleotidase YfbR (Q8XCV3; by sequence model)
- Escherichia coli O157:H7 (strain EC4115 / EHEC): yfbR, 5'-deoxynucleotidase YfbR (B5YXT1; by sequence model)
- Escherichia coli O17:K52:H18 (strain UMN026 / ExPEC): yfbR, 5'-deoxynucleotidase YfbR (B7N5Q3; by sequence model)
- Escherichia coli O1:K1 / APEC: yfbR, 5'-deoxynucleotidase YfbR (A1ADE0; by sequence model)
- Escherichia coli O45:K1 (strain S88 / ExPEC): yfbR, 5'-deoxynucleotidase YfbR (B7MG55; by sequence model)
- Escherichia coli O6:H1 (strain CFT073 / ATCC 700928 / UPEC): yfbR, 5'-deoxynucleotidase YfbR (Q8FFJ5; by sequence model)
- Escherichia coli O6:K15:H31 (strain 536 / UPEC): yfbR, 5'-deoxynucleotidase YfbR (Q0TFF5; by sequence model)
- Escherichia coli O7:K1 (strain IAI39 / ExPEC): yfbR, 5'-deoxynucleotidase YfbR (B7NNX0; by sequence model)
- Escherichia coli O8 (strain IAI1): yfbR, 5'-deoxynucleotidase YfbR (B7M5X0; by sequence model)
- Escherichia coli O81 (strain ED1a): yfbR, 5'-deoxynucleotidase YfbR (B7MXX0; by sequence model)
- Escherichia coli O9:H4 (strain HS): yfbR, 5'-deoxynucleotidase YfbR (A8A2G0; by sequence model)
- Escherichia phage T5 (Enterobacteria phage T5): dmp, 5'-deoxynucleotidase (Q38167)
- Klebsiella pneumoniae subsp. pneumoniae (strain ATCC 700721 / MGH 78578): KPN78578_26370, 5'-deoxynucleotidase KPN78578_26370 (A6TBX7; by sequence model)
- Klebsiella variicola (strain 342) (Klebsiella pneumoniae): KPK_1466, 5'-deoxynucleotidase KPK_1466 (B5XNU9; by sequence model)
- Mus musculus (Mouse): Nt5c1a, Cytosolic 5'-nucleotidase 1A (A3KFX0; by similarity); Hddc2, 5'-deoxynucleotidase HDDC2 (Q3SXD3; by similarity); Nt5e, 5'-nucleotidase (Q61503; by similarity)
- Pasteurella multocida (strain Pm70): PM0747, 5'-deoxynucleotidase PM0747 (Q9CMR5; by sequence model)
- Pectobacterium atrosepticum (strain SCRI 1043 / ATCC BAA-672) (Erwinia carotovora subsp. atroseptica): ECA3034, 5'-deoxynucleotidase ECA3034 (Q6D2R1; by sequence model)
- Pectobacterium carotovorum subsp. carotovorum (strain PC1): PC1_2775, 5'-deoxynucleotidase PC1_2775 (C6DA49; by sequence model)
- Photobacterium profundum (strain SS9): PBPRA2627, 5'-deoxynucleotidase PBPRA2627 (Q6LNX0; by sequence model)
- Photorhabdus laumondii subsp. laumondii (strain DSM 15139 / CIP 105565 / TT01) (Photorhabdus luminescens subsp. laumondii): plu3092, 5'-deoxynucleotidase plu3092 (Q7N2I4; by sequence model)
- Photorhabdus temperata: yfbR, 5'-deoxynucleotidase yfbR (Q8GLH5; by sequence model)
- Rattus norvegicus (Rat): Nt5e, 5'-nucleotidase (P21588; by similarity)
- Salmonella agona (strain SL483): yfbR, 5'-deoxynucleotidase YfbR (B5EZL4; by sequence model)
- Salmonella arizonae (strain ATCC BAA-731 / CDC346-86 / RSK2980): yfbR, 5'-deoxynucleotidase YfbR (A9MJ94; by sequence model)
- Salmonella choleraesuis (strain SC-B67): yfbR, 5'-deoxynucleotidase YfbR (Q57M23; by sequence model)
- Salmonella dublin (strain CT_02021853): yfbR, 5'-deoxynucleotidase YfbR (B5FPH3; by sequence model)
- Salmonella enteritidis PT4 (strain P125109): yfbR, 5'-deoxynucleotidase YfbR (B5R313; by sequence model)
- Salmonella gallinarum (strain 287/91 / NCTC 13346): yfbR, 5'-deoxynucleotidase YfbR (B5RCF7; by sequence model)
- Salmonella heidelberg (strain SL476): yfbR, 5'-deoxynucleotidase YfbR (B4TBJ9; by sequence model)
- Salmonella newport (strain SL254): yfbR, 5'-deoxynucleotidase YfbR (B4SZ04; by sequence model)
- Salmonella paratyphi A (strain AKU_12601): yfbR, 5'-deoxynucleotidase YfbR (B5BCL4; by sequence model)
- Salmonella paratyphi A (strain ATCC 9150 / SARB42): yfbR, 5'-deoxynucleotidase YfbR (Q3V7K9; by sequence model)
- Salmonella paratyphi B (strain ATCC BAA-1250 / SPB7): yfbR, 5'-deoxynucleotidase YfbR (A9N4B8; by sequence model)
- Salmonella paratyphi C (strain RKS4594): yfbR, 5'-deoxynucleotidase YfbR (C0Q034; by sequence model)
- Salmonella schwarzengrund (strain CVM19633): yfbR, 5'-deoxynucleotidase YfbR (B4TQ66; by sequence model)
- Salmonella typhi: yfbR, 5'-deoxynucleotidase YfbR (Q8Z524; by sequence model)
- Salmonella typhimurium (strain LT2 / SGSC1412 / ATCC 700720): yfbR, 5'-deoxynucleotidase YfbR (Q8ZNE0; by sequence model)
- Schizosaccharomyces pombe (strain 972 / ATCC 24843) (Fission yeast): hdd1, 5'-deoxynucleotidase hdd1 (P87242; by similarity)
- Shewanella oneidensis (strain ATCC 700550 / JCM 31522 / CIP 106686 / LMG 19005 / NCIMB 14063 / MR-1): SO_2484, 5'-deoxynucleotidase SO_2484 (Q8EEA3; by sequence model)
- Shigella boydii serotype 18 (strain CDC 3083-94 / BS512): yfbR, 5'-deoxynucleotidase YfbR (B2TW72; by sequence model)
- Shigella dysenteriae serotype 1 (strain Sd197): yfbR, 5'-deoxynucleotidase YfbR (Q32DP8; by sequence model)
- Shigella flexneri: yfbR, 5'-deoxynucleotidase YfbR (Q83QS4; by sequence model)
- Shigella flexneri serotype 5b (strain 8401): yfbR, 5'-deoxynucleotidase YfbR (Q0T2J6; by sequence model)
- Shigella sonnei (strain Ss046): yfbR, 5'-deoxynucleotidase YfbR (Q3YZR9; by sequence model)
- Vibrio atlanticus (strain LGP32) (Vibrio splendidus (strain Mel32)): VS_2195, 5'-deoxynucleotidase VS_2195 (B7VHZ1; by sequence model)
- Vibrio cholerae serotype O1 (strain ATCC 39315 / El Tor Inaba N16961): VC_1978, 5'-deoxynucleotidase VC_1978 (Q9KQM0; by sequence model)
- Vibrio parahaemolyticus serotype O3:K6 (strain RIMD 2210633): VP0926, 5'-deoxynucleotidase VP0926 (Q87R72; by sequence model)
- Vibrio vulnificus (strain CMCP6): VV1_0013, 5'-deoxynucleotidase VV1_0013 (Q8DG35; by sequence model)
- Vibrio vulnificus (strain YJ016): VV1113, 5'-deoxynucleotidase VV1113 (Q7MMF9; by sequence model)
- Xenopus laevis (African clawed frog): hddc2, 5'-deoxynucleotidase HDDC2 (Q66L17; by similarity)
- Yersinia enterocolitica serotype O:8 / biotype 1B (strain NCTC 13174 / 8081): YE1340, 5'-deoxynucleotidase YE1340 (A1JLF1; by sequence model)
- Yersinia pestis: YPO2559, 5'-deoxynucleotidase YPO2559 (Q8ZDK3; by sequence model)
- Yersinia pestis (strain Pestoides F): YPDSF_1968, 5'-deoxynucleotidase YPDSF_1968 (A4TM39; by sequence model)
- Yersinia pestis bv. Antiqua (strain Angola): YpAngola_A1820, 5'-deoxynucleotidase YpAngola_A1820 (A9R6M4; by sequence model)
- Yersinia pestis bv. Antiqua (strain Antiqua): YPA_2050, 5'-deoxynucleotidase YPA_2050 (Q1C6A6; by sequence model)
- Yersinia pestis bv. Antiqua (strain Nepal516): YPN_2153, 5'-deoxynucleotidase YPN_2153 (Q1CHP8; by sequence model)
- Yersinia pseudotuberculosis serotype I (strain IP32953): YPTB2590, 5'-deoxynucleotidase YPTB2590 (Q668Z7; by sequence model)
- Yersinia pseudotuberculosis serotype IB (strain PB1/+): YPTS_2685, 5'-deoxynucleotidase YPTS_2685 (B2K824; by sequence model)
- Yersinia pseudotuberculosis serotype O:1b (strain IP 31758): YpsIP31758_1449, 5'-deoxynucleotidase YpsIP31758_1449 (A7FGQ0; by sequence model)
- Yersinia pseudotuberculosis serotype O:3 (strain YPIII): YPK_1557, 5'-deoxynucleotidase YPK_1557 (B1JGL0; by sequence model)

Literature: PMID:15489502, PMID:18353368
